Elovl2 (Very long chain fatty acid elongase 2, D4A612), Rattus norvegicus

Lipid metabolism enzyme curated in SwissLipids (SLP:000000273). Curated reactions: 4.

- (7Z,10Z,13Z,16Z,19Z)-docosapentaenoyl-CoA + malonyl-CoA + H+ => CoA + CO2 + 3-oxo-(9Z,12Z,15Z,18Z,21Z)-tetracosapentaenoyl-CoA [RHEA:36492]
- (5Z,8Z,11Z,14Z,17Z)-eicosapentaenoyl-CoA + malonyl-CoA + H+ => CO2 + CoA + 3-oxo-(7Z,10Z,13Z,16Z,19Z)-docosapentaenoyl-CoA [RHEA:36484]
- malonyl-CoA + (5Z,8Z,11Z,14Z)-eicosatetraenoyl-CoA + H+ => 3-oxo-(7Z,10Z,13Z,16Z)-docosatetraenoyl-CoA + CO2 + CoA [RHEA:36476]
- malonyl-CoA + H+ + (7Z,10Z,13Z,16Z)-docosatetraenoyl-CoA => CoA + CO2 + 3-oxo-(9Z,12Z,15Z,18Z)-tetracosatetraenoyl-CoA [RHEA:36480]